endopolyphosphatase
KEGG ortholog K06018
Symbol: PPN1
EC: 3.6.1.10

[Functional classification]
KEGG Orthology (KO) > Not Included in Pathway or Brite > Unclassified: metabolism > Enzymes with EC numbers
Enzymes > 3. Hydrolases > 3.6  Acting on acid anhydrides > 3.6.1  In phosphorus-containing anhydrides > 3.6.1.10  endopolyphosphatase

[Genes in model organisms]
Saccharomyces cerevisiae (budding yeast): PPN1
Schizosaccharomyces pombe (fission yeast): SPOM_SPBC713.07C

[Cross-references]
GO: 0000298

[References]
Sethuraman A et al. The endopolyphosphatase gene: essential in Saccharomyces cerevisiae. Proc Natl Acad Sci U S A 98:8542-7 (2001) doi:10.1073/pnas.151269398
